A pathway in Bos taurus.

Interactions (the order is not curated; it follows the arrows of the diagram):
1. (MAML1, CREBBP, KAT2A, MAML3, PCAF (KAT2B)) leads to (RBPJL, RBPJ)
2. (RBPJL, RBPJ) -- INPP5K
3. (DVL3, DVL2, DVL1) inhibits (NOTCH3, NOTCH2, NOTCH4, NOTCH1)
4. (NOTCH3, NOTCH2, NOTCH4, NOTCH1) leads to (DTX3, DTX2, DTX3L, DTX1, DTX4)
5. (NOTCH3, NOTCH2, NOTCH4, NOTCH1) leads to NICD + [MAPK signaling pathway]
6. NICD leads to DNA
7. DNA leads to (HES5, HES1)
8. DNA leads to PTCRA
9. (NUMB, NUMBL) inhibits (NOTCH3, NOTCH2, NOTCH4, NOTCH1)
10. (DLL3, DLL1, DLL4) leads to (NOTCH3, NOTCH2, NOTCH4, NOTCH1) (promoted by (LFNG, RFNG, MFNG))
11. (PSEN2, APH1B, TNF, APH1A, NCSTN, PSEN1) leads to (NOTCH3, NOTCH2, NOTCH4, NOTCH1)
12. (JAG2, JAG1) inhibits (NOTCH3, NOTCH2, NOTCH4, NOTCH1)
13. ADAM17 leads to (NOTCH3, NOTCH2, NOTCH4, NOTCH1)
14. [MAPK signaling pathway] leads to gene expression (dashed line)

Also drawn, without a connecting line: (HDAC1, NCOR2, KCNJ5, CTBP1, CTBP2, HDAC2)

Genes and proteins (46): MAML1, PSEN2, APH1B, RBPJL, DVL3, DTX3, DLL3, JAG2, HDAC1, JAG1, DTX2, NUMB, LFNG, NCOR2, TNF, PTCRA, DVL2, CREBBP, DTX3L, KAT2A, APH1A, NOTCH3, DTX1, ADAM17, NOTCH2, DLL1, RBPJ, DVL1, DLL4, NUMBL, RFNG, NCSTN, NOTCH4, NOTCH1, KCNJ5, CTBP1, INPP5K, MFNG, HES5, HES1, DTX4, PSEN1, MAML3, CTBP2, KAT2B, HDAC2

Pathway name: Notch signaling pathway
Organism: Bos taurus. WikiPathways WP1029.
This pathway was inferred from Homo sapiens pathway WP268 with a 97.0% conversion rate.
Classified as: Notch signaling pathway

The Notch signaling pathway is an evolutionarily conserved, intercellular signaling mechanism essential for proper embryonic development in all metazoan organisms in the Animal kingdom. The Notch proteins (Notch1-Notch4 in vertebrates) are single-pass receptors that are activated by the Delta (or Delta-like) and Jagged/Serrate families of membrane-bound ligands. They are transported to the plasma membrane as cleaved, but otherwise intact polypeptides. Interaction with ligand leads to two additional proteolytic cleavages that liberate the Notch intracellular domain (NICD) from the plasma membrane. The NICD translocates to the nucleus, where it forms a complex with the DNA binding protein CSL, displacing a histone deacetylase (HDAc)-co-repressor (CoR) complex from CSL. Components of an activation complex, such as MAML1 and histone acetyltransferases (HATs), are recruited to the NICD-CSL complex, leading to the transcriptional activation of Notch target genes.

Linked pathways: MAPK signaling pathway
Diagram labels: Notch Intracellular Domain; g-secretase complex; co-repressor complex; Ras/Map
Notes on components:
- RBPJ: aka RBP-Jkappa aka CBF1. Serves as a co-factor for the processed notch receptor after translocation to the nucleus to activate down-stream notch transcription. PMID: 15187023. In the nucleus, NIC (processed notch) regulates transcription through association with the DNA-binding protein RBP-J (also known as CBF1, KBF2, or CSL). The primary gene targets of RBP-J include members of the hairy and enhancer of split (HES) and hairy related transcription factor (HRT) families of basic-helix-loop-helix transcriptional repressors. In the absence of NIC, RBP-J actively represses transcription by way of recruitment of a corepressor complex.8 Nuclear translocation of NIC leads to dissociation of repressor proteins from RBP-J and formation of a coactivator complex.9-13. PMID: 15194757. RBP-J is a downstream target of the Notch pathway, a conserved signal transduction pathway that is important in development and cell fate determination (43). The intracellular domain (ICD) of activated Notch is released from the membrane through proteolytic cleavage and is translocated to the nucleus, where it is directed to target promoters through interaction with RBP-J (47, 68). RBP-J is a repressor in the ground state; its interaction with Notch ICD relieves this repression and turns on target genes. Interestingly, KSHV is not the only virus that has parasitized this pathway. Several viral transcription factors, e.g., EBNA2 and EBNA3 of Epstein-Barr virus and the 13S isoform of adenovirus E1A, are known to bind and activate target genes via RBP-J interactions (1, 22, 25, 26, 29). In all cases, the viral proteins target the same (central repressive) domain of RBP-J that is targeted by Notch, although KSHV RTA is capable of interactions with an additional region of RBP-J in vitro (33). RBP-J can bind RTA and recruit it to its cognate recognition site; when this happens, the activation function of RTA can relieve RBP-J-mediated repression and upregulate expression of the targeted gene. EMSA studies reveal that both sites A and C can bind to RBP-J; sequence inspection reveals that site A is a novel functional variant of known RBP-J recognition sites.  
References:
- Weinmaster G (1997) The ins and outs of notch signaling. Mol Cell Neurosci. PMID 9245493